Candidate Homo sapiens genes, from OCR of the figure and alias matching: RGS11, CP, SQSTM1, SPINK1, TGFB1, TMPRSS15, TGFBR2, F2RL1, TGFBR1, CLPS, PRSS1, PRSS2

Caption: Network analysis of oxaliplatin revealed that oxaliplatin as a master regulator was predicted to be inhibited and the SPINK1 pancreatic cancer pathway was inactivated in ischemic cardiomyopathy. (a) The network of oxaliplatin. Oxaliplatin was predicted to be inhibited as a master regulator in ischemic cardiomyopathy. (b) The SPINK1 pancreatic cancer pathway was inactivated in ischemic cardiomyopathy. Gene identifiers marked with an asterisk (*) indicate that multiple identifiers in the dataset file map to a single gene in the Global Molecular Network
Paper: Molecular Networks of Platinum Drugs and Their Interaction with microRNAs in Cancer. Shihori Tanabe, et al. Genes (Basel). 2023 Nov;14(11). PMC10671144, F7
Pathway figure: Network analysis of oxaliplatin revealed that oxaliplatin as a master regulator was predicted to be inhibited and the SPINK1 pancreatic cancer pathway was inactivated in ischemic cardiomyopathy
